MNXR120569: reaction in the MetaNetX namespace

Reaction: (2E)-geranyl diphosphate + (-)-indolactam V = lyngbyatoxin A + diphosphate
Mass and charge balanced.
Compounds:
- (2E)-geranyl diphosphate (MNXM100; chebi:58057), C10H17O7P2, charge -3, SMILES CC(C)=CCC/C(C)=C/COP(=O)([O-])OP(=O)([O-])[O-]
- (-)-indolactam V (MNXM1100777; chebi:192686), C17H23N3O2, charge 0, SMILES CC(C)[C@H]1C(=O)N[C@H](CO)CC2=CNC3=CC=CC(=C23)N1C
- lyngbyatoxin A (MNXM1100473; chebi:192687), C27H39N3O2, charge 0, SMILES C=C[C@@](C)(CCC=C(C)C)C1=C2NC=C3C[C@@H](CO)NC(=O)[C@H](C(C)C)N(C)C(=C32)C=C1
- diphosphate (MNXM11; chebi:33019), HO7P2, charge -3, SMILES [H]OP(=O)([O-])OP(=O)([O-])[O-]
EC numbers: 2.5.1

The same reaction in each source database:
- MetaCyc RXN-17002: (-)-indolactam V + geranyl diphosphate => lyngbyatoxin A + diphosphate
- ModelSEED rxn42735: Geranyldiphosphate + (-)-indolactam V = PPi + H+ + lyngbyatoxin A
